inactive serine/threonine-protein kinase TEX14
KEGG ortholog K17540
Symbol: TEX14, SGK307

[Diseases]
Spermatogenic failure (H01282)

[Functional classification]
KEGG Orthology (KO) > Brite Hierarchies > Protein families: metabolism > Protein kinases
KEGG Orthology (KO) > Brite Hierarchies > Protein families: signaling and cellular processes > Cilium and associated proteins
Protein kinases > Serine/threonine kinases: Other > NKF5 family
Cilium and associated proteins > Motile cilia and associated proteins > Sperm associated proteins

[Genes in model organisms]
Homo sapiens (human): TEX14
Mus musculus (house mouse): Tex14
Rattus norvegicus (rat): Tex14

[Cross-references]
TC: 8.A.23.1.18

[References]
Wu MH et al. Sequence and expression of testis-expressed gene 14 (Tex14): a gene encoding a protein kinase preferentially expressed during spermatogenesis. Gene Expr Patterns 3:231-6 (2003) doi:10.1016/S1567-133X(03)00036-X
